A biochemical reaction

Equation
Hapalindole U + 2-Oxoglutarate + Oxygen + Cl- <=> Hapalindole G + Succinate + CO2 + H2O

Compounds
  H2O (C00001, H2O)
  Oxygen (C00007, O2)
  CO2 (C00011, CO2)
  2-Oxoglutarate (C00026, C5H6O5)
  Succinate (C00042, C4H6O4)
  Cl- (C00698, Cl)
  Hapalindole U (C21973, C21H24N2)
  Hapalindole G (C21974, C21H23ClN2)

Substrate-product pairs
  Hapalindole U / Hapalindole G (RC03522)

This reaction is hapalindole U,2-oxoglutarate:oxygen oxidoreductase (13-halogenating).
KEGG reaction R12165

Enzymes
  hapalindole-type alkaloid chlorinase (EC 1.14.20.14)

Cross-references
  RHEA: 57359
